Plant Extracts (part 20 of 21)
Homo sapiens, Comparative Toxicogenomics Database, MeSH D010936

- Plant Extracts results in increased apoptotic process, in Intestines, Epithelial Cells, Cell Line (PMID 19735176)
- Plant Extracts results in increased apoptotic process, in Stomach, Cell Line, Tumor (PMID 15527074, 33058988)
- Plant Extracts results in increased apoptotic process, in HT29 Cells (PMID 23996930, 25449198)
- Plant Extracts results in increased apoptotic process, in HL-60 Cells (PMID 24677778)
- Plant Extracts results in increased apoptotic process, in HCT116 Cells (PMID 25449198)
- Plant Extracts results in increased apoptotic process, in Skin, Cell Line, Tumor (PMID 30935903)
- Plant Extracts results in increased apoptotic process, in Larynx, Cell Line, Tumor (PMID 25770932)
- Plant Extracts results in increased apoptotic process, in Jurkat Cells (PMID 22685690)
- Plant Extracts results in increased apoptotic process, in Ovary, Cell Line, Tumor (PMID 26986492)
- Plant Extracts results in increased apoptotic process, in Prostate, Cell Line, Tumor (PMID 28811126)
- Plant Extracts results in increased apoptotic process, in MCF-7 Cells (PMID 28803117, 30905866)
- Plant Extracts results in increased apoptotic process, in Tongue, Cell Line, Tumor (PMID 31157515)
- Plant Extracts results in increased apoptotic process, in Gingiva, Cell Line, Tumor (PMID 31157515)
- Plant Extracts results in increased apoptotic process, in A549 Cells (PMID 31289609)
- pyrazolanthrone inhibits the reaction [Plant Extracts results in increased apoptotic process], in Ovary, Cell Line, Tumor (PMID 26986492)
- [pyrazolanthrone inhibits the reaction [Plant Extracts results in increased apoptotic process]] which results in increased necrotic cell death, in Ovary, Cell Line, Tumor (PMID 26986492)
- Plant Extracts results in decreased ATP biosynthetic process, in Larynx, Cell Line, Tumor (PMID 25770932)
- Plant Extracts results in decreased ATP biosynthetic process, in MCF-7 Cells (PMID 28803117)
- [Plant Extracts co-treated with Terpenes co-treated with ginsenoside Rg3] inhibits the reaction [Chlorodiphenyl (54% Chlorine) affects brain-derived neurotrophic factor receptor signaling pathway], in Cell Line, Tumor (PMID 24394491)
- Plant Extracts inhibits the reaction [TNF protein results in increased cell adhesion], in Aorta, Endothelial Cells (PMID 24371453)
- Plant Extracts results in decreased cell aggregation, in Bone and Bones, Cell Line, Tumor, Spheroids, Cellular (PMID 35146896)
- Plant Extracts results in decreased cell-cell adhesion, in HT29 Cells (PMID 24001438)
- Plant Extracts inhibits the reaction [HGF protein results in increased cell chemotaxis], in Hep G2 Cells (PMID 32522589)
- Plant Extracts inhibits the reaction [HGF protein results in increased cell chemotaxis], in Liver, Cell Line, Tumor (PMID 32522589)
- Plant Extracts inhibits the reaction [Tetradecanoylphorbol Acetate results in increased cell chemotaxis], in HeLa Cells (PMID 32519806)
- Plant Extracts inhibits the reaction [Tetradecanoylphorbol Acetate results in increased cell chemotaxis], in Cervix Uteri, Cell Line, Tumor (PMID 32519806)
- [Plant Extracts co-treated with Fluorouracil] results in decreased cell cycle, in Hep G2 Cells (PMID 18834353)
- [Plant Extracts co-treated with Fluorouracil] results in decreased cell cycle, in T-Lymphocytes (PMID 18834353)
- Plant Extracts results in decreased cell cycle, in Intestines, Epithelial Cells, Cell Line (PMID 19735176)
- dorsomorphin inhibits the reaction [Plant Extracts inhibits the reaction [[Arachidonic Acid co-treated with Iron] results in increased cell death]], in Hep G2 Cells (PMID 27916511)
- Plant Extracts affects cell death, in Lung, Epithelial Cells, Cells, Cultured (PMID 31289609)
- Plant Extracts inhibits the reaction [[Arachidonic Acid co-treated with Iron] results in increased cell death], in Hep G2 Cells (PMID 27916511)
- Plant Extracts inhibits the reaction [Paraquat results in increased cell death], in Lung, Cell Line, Tumor (PMID 24141985)
- Plant Extracts results in increased cell death, in HT29 Cells (PMID 24001438)
- Plant Extracts results in increased cell death, in Lung, Cell Line, Tumor (PMID 27369807, 31289609)
- Plant Extracts results in increased cell death, in Stomach, Cell Line, Tumor (PMID 27894855)
- Plant Extracts results in increased cell death, in Prostate, Cell Line, Tumor (PMID 31289609)
- Plant Extracts results in increased cell death, in Colon, Cell Line, Tumor (PMID 31289609)
- Plant Extracts results in increased cell death, in Skin, Cell Line, Tumor (PMID 31289609)
- Plant Extracts results in increased cell death, in Breast, Cell Line, Tumor (PMID 31289609)
- Plant Extracts results in increased cell death, in MCF-7 Cells (PMID 31289609)
- Plant Extracts results in increased cell death, in Neuroglia, Cell Line, Tumor (PMID 31289609)
- Plant Extracts results in increased cell differentiation, in Cell Line, Tumor (PMID 24095829)
- [Plant Extracts co-treated with manganese(III)-tetrakis(4-benzoic acid)porphyrin] results in increased cell growth, in Foreskin, Fibroblasts, Cell Line (PMID 30243747)
- Plant Extracts inhibits the reaction [Paraquat results in decreased cell growth], in Foreskin, Fibroblasts, Cell Line (PMID 30243747)
- Plant Extracts results in decreased cell growth, in Jurkat Cells (PMID 28189478)
- Plant Extracts results in decreased cell growth, in Skin, Cell Line, Tumor (PMID 30935903)
- Plant Extracts results in increased cell growth, in Foreskin, Fibroblasts, Cell Line (PMID 30243747)
- HOTAIR mutant form inhibits the reaction [Plant Extracts analog results in increased cell migration], in Bronchi, Epithelial Cells, Cell Line, Transformed (PMID 25447409)
- Plant Extracts analog results in increased cell migration, in Bronchi, Epithelial Cells, Cell Line, Transformed (PMID 25447409)
- Plant Extracts inhibits the reaction [Tetradecanoylphorbol Acetate results in increased cell migration], in HeLa Cells (PMID 32519806)
- Plant Extracts inhibits the reaction [Tetradecanoylphorbol Acetate results in increased cell migration], in Cervix Uteri, Cell Line, Tumor (PMID 32519806)
- Plant Extracts results in decreased cell migration, in Lung, Cell Line, Tumor (PMID 22144737)
- Plant Extracts results in decreased cell migration, in Bone and Bones, Cell Line, Tumor (PMID 23955962)
- Plant Extracts results in decreased cell migration, in Tongue, Cell Line, Tumor (PMID 27322511)
- Plant Extracts results in decreased cell migration, in Mouth, Cell Line, Tumor (PMID 29962088)
- Plant Extracts results in increased cell migration, in Human Umbilical Vein Endothelial Cells (PMID 24763109)
- Plant Extracts affects cell morphogenesis, in Prostate, Cell Line, Tumor (PMID 26122529)
- bisphenol A promotes the reaction [Plant Extracts results in decreased cell population proliferation], in HT29 Cells (PMID 25056133)
- Doxorubicin promotes the reaction [Plant Extracts results in decreased cell population proliferation], in HT29 Cells (PMID 25056133)
- HOTAIR mutant form inhibits the reaction [Plant Extracts analog results in increased cell population proliferation], in Bronchi, Epithelial Cells, Cell Line, Transformed (PMID 25447409)
- Plant Extracts analog results in increased cell population proliferation, in Bronchi, Epithelial Cells, Cell Line, Transformed (PMID 25447409)
- Plant Extracts inhibits the reaction [[Arachidonic Acid co-treated with Iron] results in decreased cell population proliferation], in Hep G2 Cells (PMID 27916511)
- Plant Extracts inhibits the reaction [Contrast Media results in decreased cell population proliferation], in Kidney Tubules, Proximal, Cell Line, Transformed (PMID 25603236)
- Plant Extracts inhibits the reaction [Estradiol results in increased cell population proliferation], in Mammary Glands, Human, Cell Line, Tumor (PMID 18066117)
- Plant Extracts inhibits the reaction [tert-Butylhydroperoxide results in decreased cell population proliferation], in Hepatocytes, Cell Line, Transformed (PMID 27050144)
- Plant Extracts results in decreased cell population proliferation, in Mammary Glands, Human, Cell Line, Tumor (PMID 18066117)
- Plant Extracts results in decreased cell population proliferation, in Stomach, Cell Line, Tumor (PMID 15527074)
- Plant Extracts results in decreased cell population proliferation, in HT29 Cells (PMID 23996930, 25056133)
- Plant Extracts results in decreased cell population proliferation, in HL-60 Cells (PMID 24677778)
- Plant Extracts results in decreased cell population proliferation, in Lung, Cell Line, Tumor (PMID 24677778)
- Plant Extracts results in decreased cell population proliferation, in Blood, Cell Line, Tumor (PMID 24677778)
- Plant Extracts results in decreased cell population proliferation, in Larynx, Cell Line, Tumor (PMID 25770932)
- Plant Extracts results in decreased cell population proliferation, in Hep G2 Cells (PMID 24446304)
- Plant Extracts results in decreased cell population proliferation, in Prostate, Cell Line, Tumor (PMID 26122529, 31112703)
- Plant Extracts results in decreased cell population proliferation, in Jurkat Cells (PMID 22685690)
- Plant Extracts results in decreased cell population proliferation, in MCF-7 Cells (PMID 28803117)
- Plant Extracts results in decreased cell population proliferation, in A549 Cells (PMID 31289609)
- Plant Extracts results in increased cell population proliferation, in Human Umbilical Vein Endothelial Cells (PMID 24763109)
- [Plant Extracts results in increased expression of IL2 protein] which results in increased cell population proliferation, in T-Lymphocytes (PMID 3263331)
- Tamoxifen promotes the reaction [Plant Extracts results in decreased cell population proliferation], in Mammary Glands, Human, Cell Line, Tumor (PMID 18066117)
- Plant Extracts affects cellular calcium ion homeostasis, in Prostate, Cell Line, Tumor (PMID 26122529)
- 1,3-bis(4-hydroxyphenyl)-4-methyl-5-(4-(2-piperidinylethoxy)phenol)-1H-pyrazole inhibits the reaction [Plant Extracts results in increased cellular metabolic process], in MCF-7 Cells (PMID 29360751)
- 4-(6-bromo-1,3-benzodioxol-5-yl)-3a,4,5,9b-3H-cyclopenta(c)quinoline inhibits the reaction [Plant Extracts results in increased cellular metabolic process], in MCF-7 Cells (PMID 29360751)
- Acetylcysteine inhibits the reaction [Plant Extracts results in decreased cellular metabolic process], in Tongue, Cell Line, Tumor (PMID 31157515)
- Acetylcysteine inhibits the reaction [Plant Extracts results in decreased cellular metabolic process], in Gingiva, Cell Line, Tumor (PMID 31157515)
- Cisplatin inhibits the reaction [Plant Extracts results in decreased cellular metabolic process], in Breast, Cell Line, Tumor (PMID 29940172)
- Dronabinol inhibits the reaction [Plant Extracts results in increased cellular metabolic process], in MCF-7 Cells (PMID 29360751)
- Fulvestrant inhibits the reaction [Plant Extracts results in increased cellular metabolic process], in MCF-7 Cells (PMID 29360751)
- Plant Extracts inhibits the reaction [[phenanthrene co-treated with fluoranthene co-treated with pyrene] results in decreased cellular metabolic process], in Human Umbilical Vein Endothelial Cells (PMID 33359405)
- Plant Extracts results in decreased cellular metabolic process, in Prostate, Cell Line, Tumor (PMID 31112703)
- Plant Extracts results in decreased cellular metabolic process, in THP-1 Cells (PMID 31112703)
- Plant Extracts results in decreased cellular metabolic process, in MCF-7 Cells (PMID 29940172, 30905866)
- Plant Extracts results in decreased cellular metabolic process, in Tongue, Cell Line, Tumor (PMID 31157515)
- Plant Extracts results in decreased cellular metabolic process, in Gingiva, Cell Line, Tumor (PMID 31157515)
- Plant Extracts results in decreased cellular metabolic process, in Breast, Cell Line, Tumor (PMID 29940172)
- Plant Extracts results in decreased cellular metabolic process, in Stomach, Cell Line, Tumor (PMID 33058988)
- [Plant Extracts results in increased abundance of Hydrogen Cyanide] which results in decreased cellular metabolic process, in A549 Cells (PMID 34740671)
- [Plant Extracts results in increased abundance of Polyphenols] inhibits the reaction [Ethanol results in decreased cellular metabolic process], in Liver, Cell Line (PMID 19778255)
- Plant Extracts results in increased cellular metabolic process, in MCF-7 Cells (PMID 29360751)
- [Tamoxifen co-treated with Plant Extracts] results in decreased cellular metabolic process, in Breast, Cell Line, Tumor (PMID 29940172)
- Plant Extracts inhibits the reaction [Hydrogen Peroxide results in increased cellular response to DNA damage stimulus], in Lymphocytes (PMID 24371453)
- Plant Extracts results in increased cellular response to DNA damage stimulus, in HL-60 Cells (PMID 24677778)
- Plant Extracts results in increased cellular response to DNA damage stimulus, in Larynx, Cell Line, Tumor (PMID 25770932)
- Plant Extracts results in increased cellular response to DNA damage stimulus, in Skin, Cell Line, Tumor (PMID 30935903)
- Plant Extracts inhibits the reaction [Oxygen deficiency affects cellular response to hypoxia], in MCF-7 Cells (PMID 23452621)
- Plant Extracts affects cellular response to ionizing radiation, in MCF-7 Cells (PMID 23452621)
- Plant Extracts inhibits the reaction [Lipopolysaccharides results in increased cellular response to oxidative stress], in HT29 Cells (PMID 24001438)
- Plant Extracts affects cellular response to UV-A, in Foreskin, Fibroblasts, Cell Line (PMID 28389280)
- [Plant Extracts affects cellular response to UV-A] which results in decreased positive regulation of cell death, in Foreskin, Fibroblasts, Cell Line (PMID 28389280)
- [Plant Extracts affects cellular response to UV-A] which results in decreased positive regulation of cellular component organization, in Foreskin, Fibroblasts, Cell Line (PMID 28389280)
- Plant Extracts results in decreased cellular senescence, in Human Umbilical Vein Endothelial Cells (PMID 24763109)
- Plant Extracts results in increased chromosome condensation, in Prostate, Cell Line, Tumor, Cell Nucleus (PMID 31112703)
- Plant Extracts results in decreased detection of oxidative stress, in Hep G2 Cells (PMID 24446304)
- Plant Extracts results in decreased DNA-methyltransferase activity, in Prostate, Cell Line, Tumor (PMID 31112703)
- Plant Extracts results in increased estrogen catabolic process, in MCF-7 Cells (PMID 28985473)
- [Plant Extracts results in increased estrogen catabolic process] which results in increased chemical synthesis of 2-methoxyestrone, in MCF-7 Cells (PMID 28985473)
- [Plant Extracts results in increased estrogen catabolic process] which results in increased chemical synthesis of 4-hydroxyestrone-4-methyl ether, in MCF-7 Cells (PMID 28985473)
- [Plant Extracts co-treated with Estradiol] affects estrogen metabolic process, in MCF-7 Cells (PMID 32986415)
- [[Plant Extracts co-treated with Estradiol] affects estrogen metabolic process] which results in increased abundance of 2-methoxyestrone, in MCF-7 Cells (PMID 32986415)
- Plant Extracts results in decreased estrogen metabolic process, in Mammary Glands, Human, Epithelial Cells, Cell Line (PMID 26134484)
- [Plant Extracts results in decreased estrogen metabolic process] which results in decreased chemical synthesis of 2-methoxyestrone, in Mammary Glands, Human, Epithelial Cells, Cell Line (PMID 26134484)
- [Plant Extracts results in decreased estrogen metabolic process] which results in decreased chemical synthesis of 4-hydroxyestrone metabolite, in Mammary Glands, Human, Epithelial Cells, Cell Line (PMID 26134484)
- Plant Extracts results in increased estrogen metabolic process, in Mammary Glands, Human, Epithelial Cells, Cell Line (PMID 26134484)
- [Plant Extracts results in increased estrogen metabolic process] which results in increased chemical synthesis of 4-hydroxyestrone metabolite, in Mammary Glands, Human, Epithelial Cells, Cell Line (PMID 26134484)
- Plant Extracts results in increased extrinsic apoptotic signaling pathway via death domain receptors, in U937 Cells (PMID 24021570)
- Plant Extracts results in increased extrinsic apoptotic signaling pathway via death domain receptors, in K562 Cells (PMID 24021570)
- Acetylcysteine affects the reaction [[Plant Extracts affects mitotic cell cycle] which affects G0 to G1 transition], in Tongue, Cell Line, Tumor (PMID 31157515)
- Acetylcysteine inhibits the reaction [[Plant Extracts affects mitotic cell cycle] which affects G0 to G1 transition], in Gingiva, Cell Line, Tumor (PMID 31157515)
- [Plant Extracts affects mitotic cell cycle] which affects G0 to G1 transition, in Tongue, Cell Line, Tumor (PMID 31157515)
- [Plant Extracts affects mitotic cell cycle] which affects G0 to G1 transition, in Gingiva, Cell Line, Tumor (PMID 31157515)
- [[Plant Extracts results in increased abundance of Hydrogen Cyanide] which affects mitotic cell cycle process] which results in increased G0 to G1 transition, in A549 Cells (PMID 34740671)
- Acetylcysteine inhibits the reaction [[Plant Extracts affects mitotic cell cycle] which results in increased G2/M transition of mitotic cell cycle], in Tongue, Cell Line, Tumor (PMID 31157515)
- Acetylcysteine inhibits the reaction [[Plant Extracts affects mitotic cell cycle] which results in increased G2/M transition of mitotic cell cycle], in Gingiva, Cell Line, Tumor (PMID 31157515)
- [Plant Extracts affects mitotic cell cycle] which results in increased G2/M transition of mitotic cell cycle, in Tongue, Cell Line, Tumor (PMID 31157515)
- [Plant Extracts affects mitotic cell cycle] which results in increased G2/M transition of mitotic cell cycle, in Gingiva, Cell Line, Tumor (PMID 31157515)
- Plant Extracts affects glucose import, in Hep G2 Cells (PMID 31877369)
- [Plant Extracts affects glucose import] which results in increased import of Deoxyglucose, in Hep G2 Cells (PMID 31877369)
- Plant Extracts inhibits the reaction [[Arachidonic Acid co-treated with Iron] results in decreased glutathione biosynthetic process], in Hep G2 Cells (PMID 27916511)
- Plant Extracts inhibits the reaction [Cyclophosphamide results in decreased glutathione biosynthetic process], in Liver (PMID 26615121)
- Plant Extracts affects glutathione metabolic process, in Keratinocytes, Cell Line (PMID 24967604)
- [Plant Extracts affects glutathione metabolic process] which results in decreased abundance of Glutathione, in Keratinocytes, Cell Line (PMID 24967604)
- Plant Extracts inhibits the reaction [[Arachidonic Acid co-treated with Iron] results in increased glutathione metabolic process], in Hep G2 Cells (PMID 30626086)
- Plant Extracts inhibits the reaction [[[Arachidonic Acid co-treated with Iron] results in increased glutathione metabolic process] which results in decreased abundance of Glutathione], in Hep G2 Cells (PMID 30626086)
- Plant Extracts inhibits the reaction [Fenton's reagent results in increased glutathione metabolic process], in Neural Stem Cells, Cell Line, Tumor (PMID 31125207)
- Plant Extracts inhibits the reaction [[Fenton's reagent results in increased glutathione metabolic process] which results in decreased abundance of Glutathione], in Neural Stem Cells, Cell Line, Tumor (PMID 31125207)
- Plant Extracts results in increased glutathione metabolic process, in Hep G2 Cells (PMID 34800081)
- [Plant Extracts results in increased glutathione metabolic process] which results in decreased abundance of Glutathione, in Hep G2 Cells (PMID 34800081)
- Plant Extracts inhibits the reaction [Cyclophosphamide results in increased glutathione transferase activity], in Liver (PMID 26615121)
- Plant Extracts results in increased hemoglobin biosynthetic process, in K562 Cells (PMID 29447985)
- Plant Extracts results in decreased histamine secretion, in Mast Cells, Cell Line (PMID 24832111)
- Plant Extracts results in decreased histone deacetylase activity, in Prostate, Cell Line, Tumor (PMID 31112703)
- Plant Extracts results in increased histone H3-K9 acetylation, in HT29 Cells (PMID 25056133)
- Plant Extracts affects I-kappaB kinase/NF-kappaB signaling, in Keratinocytes, Cell Line, Transformed (PMID 23454147)
- Plant Extracts inhibits the reaction [Lipopolysaccharides results in increased inflammatory response], in HT29 Cells (PMID 24001438)
- Plant Extracts results in increased intrinsic apoptotic signaling pathway, in U937 Cells (PMID 24021570)
- Plant Extracts results in increased intrinsic apoptotic signaling pathway, in K562 Cells (PMID 24021570)
- Plant Extracts inhibits the reaction [Palmitic Acid results in increased lipid biosynthetic process], in Hep G2 Cells, Intracellular Space (PMID 27234712)
- Plant Extracts inhibits the reaction [SNCA protein results in decreased lipid biosynthetic process], in Body Regions (PMID 29976995)
- Plant Extracts inhibits the reaction [Cyclophosphamide results in increased lipid catabolic process], in Liver (PMID 26615121)
- Plant Extracts inhibits the reaction [[ferrous sulfate co-treated with Hydrogen Peroxide] results in increased lipid catabolic process], in Plasma (PMID 27923645)
- Plant Extracts inhibits the reaction [Hydrogen Peroxide results in increased lipid catabolic process], in Plasma (PMID 27923645)
- Plant Extracts inhibits the reaction [manganese(III)-tetrakis(4-benzoic acid)porphyrin results in increased lipid catabolic process], in Foreskin, Fibroblasts, Cell Line (PMID 30243747)
- Plant Extracts inhibits the reaction [Paraquat results in increased lipid catabolic process], in Foreskin, Fibroblasts, Cell Line (PMID 30243747)
- Plant Extracts results in increased lipid catabolic process, in Larynx, Cell Line, Tumor (PMID 25770932)
- Plant Extracts results in increased lipid catabolic process, in Prostate, Cell Line, Tumor (PMID 28811126)
- Plant Extracts results in increased lipid catabolic process, in MCF-7 Cells (PMID 30905866)
- Plant Extracts inhibits the reaction [Fenton's reagent results in increased lipid oxidation], in Neural Stem Cells, Cell Line, Tumor (PMID 31125207)
- Plant Extracts inhibits the reaction [[Fenton's reagent results in increased lipid oxidation] which results in increased abundance of Thiobarbituric Acid Reactive Substances], in Neural Stem Cells, Cell Line, Tumor (PMID 31125207)
- Plant Extracts inhibits the reaction [Hydrogen Peroxide results in increased lipid oxidation], in Human Umbilical Vein Endothelial Cells (PMID 25305479)
- [Plant Extracts results in decreased abundance of Reactive Oxygen Species] inhibits the reaction [Aflatoxin B1 results in increased lipid oxidation], in Hep G2 Cells (PMID 20737424)
- [Plant Extracts results in decreased abundance of Reactive Oxygen Species] inhibits the reaction [[Aflatoxin B1 results in increased lipid oxidation] which results in increased abundance of Malondialdehyde], in Hep G2 Cells (PMID 20737424)
- [Plant Extracts results in increased abundance of Hydrogen Cyanide] which results in decreased lysosome organization, in A549 Cells (PMID 34740671)
- Plant Extracts results in decreased melanin biosynthetic process, in Epidermis, Melanocytes, Cells, Cultured (PMID 26972667)
- ferric chloride inhibits the reaction [Plant Extracts inhibits the reaction [Cyclosporine results in increased membrane lipid catabolic process]], in Microsomes, Liver (PMID 2018556)
- Plant Extracts inhibits the reaction [Cyclosporine results in increased membrane lipid catabolic process], in Microsomes, Liver (PMID 2018556)
- Acetylcysteine inhibits the reaction [[Plant Extracts affects mitotic cell cycle] which results in decreased mitotic G1 phase], in Tongue, Cell Line, Tumor (PMID 31157515)
- Acetylcysteine inhibits the reaction [[Plant Extracts affects mitotic cell cycle] which results in decreased mitotic G1 phase], in Gingiva, Cell Line, Tumor (PMID 31157515)
- Plant Extracts affects mitotic cell cycle, in Tongue, Cell Line, Tumor (PMID 31157515)
- Plant Extracts affects mitotic cell cycle, in Gingiva, Cell Line, Tumor (PMID 31157515)
- [Plant Extracts affects mitotic cell cycle] which results in decreased mitotic G1 phase, in Tongue, Cell Line, Tumor (PMID 31157515)
- [Plant Extracts affects mitotic cell cycle] which results in decreased mitotic G1 phase, in Gingiva, Cell Line, Tumor (PMID 31157515)
- [Plant Extracts results in increased abundance of Hydrogen Cyanide] which affects mitotic cell cycle process, in A549 Cells (PMID 34740671)
- Plant Extracts results in decreased NADH dehydrogenase (ubiquinone) activity, in Larynx, Cell Line, Tumor (PMID 25770932)
- [Plant Extracts results in increased abundance of Hydrogen Cyanide] which results in increased necrotic cell death, in A549 Cells (PMID 34740671)
- Plant Extracts inhibits the reaction [Glucose affects negative regulation of cAMP-dependent protein kinase activity], in Hep G2 Cells (PMID 24262486)
- Plant Extracts results in increased negative regulation of cell-matrix adhesion, in Bone and Bones, Cell Line, Tumor (PMID 35146896)
- Plant Extracts results in increased negative regulation of cell migration, in Lung, Cell Line, Tumor (PMID 28371048)
- Plant Extracts results in increased negative regulation of cell migration, in Bone and Bones, Cell Line, Tumor (PMID 35146896)
- 1,2,4,5-benzenetetraamine promotes the reaction [[Plant Extracts results in increased negative regulation of extracellular matrix disassembly] which results in increased negative regulation of cell motility], in A549 Cells (PMID 28371048)
- Plant Extracts promotes the reaction [1,2,4,5-benzenetetraamine results in increased negative regulation of cell motility], in A549 Cells (PMID 28371048)
- Plant Extracts promotes the reaction [[1,2,4,5-benzenetetraamine results in increased negative regulation of extracellular matrix disassembly] which results in increased negative regulation of cell motility], in A549 Cells (PMID 28371048)
- Plant Extracts results in increased negative regulation of cell motility, in Lung, Cell Line, Tumor (PMID 28371048)
- [Plant Extracts results in increased negative regulation of extracellular matrix disassembly] which results in increased negative regulation of cell motility, in Lung, Cell Line, Tumor (PMID 28371048)
- benzyloxycarbonylvalyl-alanyl-aspartyl fluoromethyl ketone inhibits the reaction [Plant Extracts results in increased negative regulation of cell population proliferation], in Bone and Bones, Cell Line, Tumor (PMID 35146896)
- Caspase Inhibitors inhibits the reaction [Plant Extracts results in increased negative regulation of cell population proliferation], in Bone and Bones, Cell Line, Tumor (PMID 35146896)
- Plant Extracts affects negative regulation of cell population proliferation, in HT29 Cells (PMID 23911803)
- Plant Extracts inhibits the reaction [[Arachidonic Acid co-treated with Iron] results in increased negative regulation of cell population proliferation], in Hep G2 Cells (PMID 30626086)
- Plant Extracts inhibits the reaction [Fenton's reagent results in increased negative regulation of cell population proliferation], in Neural Stem Cells, Cell Line, Tumor (PMID 31125207)
- Plant Extracts promotes the reaction [Simvastatin results in increased negative regulation of cell population proliferation], in Mammary Glands, Human, Cell Line, Tumor (PMID 29969672)
- Plant Extracts promotes the reaction [Simvastatin results in increased negative regulation of cell population proliferation], in HT29 Cells (PMID 29969672)
- Plant Extracts results in increased negative regulation of cell population proliferation, in K562 Cells (PMID 24534064)
- Plant Extracts results in increased negative regulation of cell population proliferation, in Lung, Cell Line, Tumor (PMID 28258635, 28371048)
- Plant Extracts results in increased negative regulation of cell population proliferation, in Mammary Glands, Human, Cell Line, Tumor (PMID 29969672)
- Plant Extracts results in increased negative regulation of cell population proliferation, in HT29 Cells (PMID 29969672)
- Plant Extracts inhibits the reaction [Glucose affects negative regulation of cellular response to insulin stimulus], in Hep G2 Cells (PMID 24262486)
- Plant Extracts results in increased negative regulation of epithelial to mesenchymal transition, in Lung, Cell Line, Tumor (PMID 28371048)
- 1,2,4,5-benzenetetraamine promotes the reaction [Plant Extracts results in increased negative regulation of extracellular matrix disassembly], in A549 Cells (PMID 28371048)
- Plant Extracts promotes the reaction [1,2,4,5-benzenetetraamine results in increased negative regulation of extracellular matrix disassembly], in A549 Cells (PMID 28371048)
- Plant Extracts results in increased negative regulation of extracellular matrix disassembly, in Lung, Cell Line, Tumor (PMID 28371048)
- Plant Extracts results in increased negative regulation of G0 to G1 transition, in K562 Cells (PMID 24534064)
- Plant Extracts affects negative regulation of G2/M transition of mitotic cell cycle, in HT29 Cells (PMID 23911803)
- Plant Extracts inhibits the reaction [Glucose affects negative regulation of glucose import], in Hep G2 Cells (PMID 24262486)
- Plant Extracts inhibits the reaction [Fenton's reagent results in increased negative regulation of glutathione peroxidase activity], in Neural Stem Cells, Cell Line, Tumor (PMID 31125207)
- Plant Extracts affects negative regulation of I-kappaB kinase/NF-kappaB signaling, in MCF-7 Cells (PMID 23452621)
- Plant Extracts inhibits the reaction [Glucose affects negative regulation of insulin receptor signaling pathway], in Hep G2 Cells (PMID 24262486)
- Plant Extracts inhibits the reaction [[Paraquat co-treated with Maneb] results in increased negative regulation of mitochondrial membrane potential], in Mesenchymal Stem Cells, Neurons (PMID 34897981)
- Plant Extracts results in increased negative regulation of mitochondrial membrane potential, in K562 Cells (PMID 24534064)
- Plant Extracts results in increased negative regulation of mitotic cell cycle, in HL-60 Cells (PMID 24677778)
